Organisms with evidence: Homo sapiens
Source: MetaCyc

Reaction steps:
1. L-tyrosine + oxygen => dopaquinone + H2O (EC 1.14.18.1)
   enzyme: monophenol,L-dopa:oxygen oxidoreductase, gene not recorded (protein subunit 1 tyrosinase + subunit 2 tyrosinase); cofactors: Cu2+; inhibited by 2-mercaptobenzothiazole, tropolone
   enzyme: tyrosinase [Homo sapiens], encoded by TYR (P14679); cofactors: Cu2+
2. dopaquinone => H+ + leucodopachrome (spontaneous)
3. leucodopachrome + dopaquinone => L-dopachrome + L-dopa (spontaneous)

Genes (1): TYR

Pathway name: L-dopa and L-dopachrome biosynthesis

Identifier: PWY-6481
Synonyms: melanin biosynthesis (proximal phase)
Pathway class: Other Biosynthesis
Expected taxonomic range: Bacteria; Eukaryota
